probable acyl-CoA dehydrogenase (PA4979)

Organism: Pseudomonas aeruginosa PAO1
Location: Cytoplasmic
General function: metabolic process, oxidation-reduction process
Specific function: oxidoreductase activity, acting on the CH-CH group of donors, acyl-CoA dehydrogenase activity, flavin adenine dinucleotide binding

Reactions
a 2,3,4-saturated fatty acyl CoA + an oxidized electron-transfer flavoprotein + H + => a trans-2-enoyl-CoA + a reduced electron-transfer flavoprotein
a 2,3,4-saturated fatty acyl CoA + an oxidized electron-transfer flavoprotein + H+ => a trans-2-enoyl-CoA + a reduced electron-transfer flavoprotein

Gene Ontology
Function: oxidoreductase activity, acting on the CH-CH group of donors; acyl-CoA dehydrogenase activity; flavin adenine dinucleotide binding
Process: metabolic process; oxidation-reduction process